Caption: Suggested biosynthetic pathway of 3-methylarginine formation in Pss22d.
Paper: Identification of the Biosynthetic Gene Cluster for 3-Methylarginine, a Toxin Produced by Pseudomonas syringae pv. syringae 22d/93 . S. D. Braun, et al. Appl Environ Microbiol. 2010 Apr;76(8):2500-2508. PMC2849186, F7
Pathway figure: Suggested biosynthetic pathway of 3-methylarginine formation in Pss22d
